OptFlux repository model iBif452: NAD/Exchange
Organism: an organism that the file does not name
2 reactions.

1. Nicotinic acid transport via diffusion (extracellular to periplasm)
   Nicotinate_C6H5NO2 [cytosol] ⇌ Nicotinate_C6H5NO2 [extraorganism]

Boundary reactions, boundary, both ways: Nicotinate_C6H5NO2.